CDYL (chromodomain protein, Y-like)
Signalling relations curated in SPIKE. Organism: Homo sapiens.

- Interacts with: KPNA6 (IP) [PMID 16713569]; H3C2 [PMID 16415788]; KPNA5 (IP) [PMID 16713569]; CBX1 [PMID 16415788]